Caption: Advanced glycation end products (AGEs) are synthesized endogenously via the Maillard reaction and several alternative pathways []. In the early steps of the Maillard reaction, an iminine intermediate (Schiff base) is formed by the reaction of a reducing sugar (e.g., glucose) with a protein-bound amine or free amino acid. The labile Schiff base can produce highly reactive dicarbonyls (e.g., methylglyoxal) or rearrange into stable Amadori products. In the advanced steps of the Maillard reaction, the Amadori products undergo complex rearrangements, cleavage and covalent binding reactions, which eventually give rise to the generation of AGEs, which are stable adducts and cross-links of proteins [,]. Highly reactive carbonyls can also be generated from glycolytic pathway intermediates, the polyol pathway, glucose autoxidation, ketones generated by the breakdown of amino acids and lipid peroxidation. Those carbonyl compounds initiate the process of advanced glycation directly, eventually leading to the synthesis of a wide range of fluorescent (e.g., pentosidine) and non-fluorescent AGEs (e.g., glucosepane), which can be found in human tissues including eye lenses [].
Paper: A Potential Role for Fructosamine-3-Kinase in Cataract Treatment. Sander De Bruyne, et al. Int J Mol Sci. 2021 Apr;22(8):3841. PMC8068021, Figure 1
Pathway figure: Advanced glycation end products (AGEs) are synthesized endogenously via the Maillard reaction and several alternative pathways
